Pathway figure: Transcription of Inflammatory Genes: Long Noncoding RNA and Beyond
Paper: Transcription of Inflammatory Genes: Long Noncoding RNA and Beyond. Susan Carpenter, et al. J Interferon Cytokine Res. 2015 Feb 1;35(2):79-88. PMC4312878, F3
Candidate Homo sapiens genes, from OCR of the figure and alias matching: STAT3, HNRNPAB, CCL5, THRIL, MT-CO2, IL18, IL16

Caption: Long noncoding RNA (lncRNA) regulation within the Toll-like receptor (TLR) signaling pathway. A, Lnc-dendritic cell (DC) is the first lncRNA identified to function in immune cell differentiation. Its role is in monocyte to conventional DC differentiation. B, Recent studies have identified lncRNAs that play critical roles in the TLR signaling pathway. LincRNA-Cox2 is required to maintain basal levels of interferon-stimulated genes (ISGs) through interactions with hnRNP-A/B and A2/B1. LincRNA-Cox2 also possesses activating functions and is critical for the induction of proinflammatory genes following microbial challenge. A long noncoding pseudogene RNA named Lethe can act as a negative regulator of TLR signaling. Lethe can bind to RelA, a subunit of NFκB heterodimeric complex preventing NFκB from binding to promoter regions of target genes. A lincRNA termed THRIL acts to regulate TNF-α expression in human monocytes through its interactions with hnRNP-L. LincRNA PACER controls basal levels of Cox2 (PTGS2) through binding to the p50 subunit of NFκB. An enhancer RNA termed IL1β-eRNA functions to positively regulate IL1β production in human monocytes. Finally overexpression of a natural antisense transcript anti-IL1β inhibits IL1β production through alteration of the chromatin structure surrounding the IL1β promoter.
